MNXR162348: Transport of ProLeuArg, Extracellular

Reaction: PMF [side 1] + Prolyl-Leucyl-Arginine [side 1] = PMF [side 2] + Prolyl-Leucyl-Arginine [side 2]
Mass and charge balanced. Transport between compartments.
Compounds:
- PMF (MNXM01; mnx:PMF), H, charge 1, SMILES [H+]
- Prolyl-Leucyl-Arginine (MNXM744858; biggM:proleuarg), C17H33N6O4, charge 1, SMILES CC(C)C[C@H](NC(=O)C1CCCN1)C(=O)N[C@H](CCCNC(N)=[NH2+])C(=O)O

The same reaction in each source database:
- BiGG PROLEUARGt (Transport of ProLeuArg, Extracellular): H+ [cytosol] + Prolyl-Leucyl-Arginine [cytosol] = H+ [extracellular] + Prolyl-Leucyl-Arginine [extracellular]
